# Mark1 (microtubule affinity regulating kinase 1)

Organism: Rattus norvegicus
Source: PhosphoSitePlus kinase-substrate dataset
Notation: residue and position, then seven residues on each side, with modifiable residues in lower case

Substrates (1):
- Mapt (microtubule-associated protein tau): S573 NVRSKIGsTENLKHQ in Tubulin-binding (in vivo)
